A biochemical reaction

Equation:
D-Allose 6-phosphate <=> D-Allulose 6-phosphate

Compounds:
- D-Allose 6-phosphate (C02962, C6H13O9P)
- D-Allulose 6-phosphate (C18096, C6H13O9P)

Substrate-product pairs:
- D-Allose 6-phosphate / D-Allulose 6-phosphate (RC00376)

Pathways:
- Fructose and mannose metabolism (map00051)
- Metabolic pathways (map01100)
- Microbial metabolism in diverse environments (map01120)

This reaction is D-allose-6-phosphate aldose-ketose-isomerase.
KEGG reaction R09030

Enzymes:
- ribose-5-phosphate isomerase (EC 5.3.1.6)

Orthologs:
- ribose 5-phosphate isomerase B (rpiB, K01808): E. coli rpiB

Comment:
- allose-6-phosphate isomerase

Cross-references:
- RHEA: 28433
